ATXN10 (ataxin 10)
Signalling relations curated in SPIKE. Organism: Homo sapiens.

- Interacts with: GSTK1 (Y2H) [PMID 17145710, 17353931]; RAB5IF (Y2H) [PMID 17145710, 17353931]; BSG (Y2H) [PMID 17145710, 17353931]; PHLDA3 (Y2H) [PMID 17145710, 17353931]; SIL1 (IP) [PMID 17353931]; PTP4A3 (Y2H) [PMID 17145710, 17353931]; PHB2 (Y2H) [PMID 17145710]; STYXL1 (Y2H) [PMID 17145710, 17353931]; MAGED1 (Y2H) [PMID 17145710, 17353931]; WRAP73 (Y2H) [PMID 17145710]; DUSP26 (IP) [PMID 17353931]; SAP18 (Y2H) [PMID 17145710, 17353931]; ILK (Y2H) [PMID 17145710]; TNFRSF14 (Y2H) [PMID 17145710, 17353931]; MAGEA6 (Y2H) [PMID 17145710, 17353931]